Reaction: UDPglucuronate + 4-Octylphenol <-> UDP + 4-n-Octylphenol glucuronide (SABIO-RK)
MetaNetX Reaction: MNXR132262

Homo sapiens: glucuronosyltransferase (EC 2.4.1.17). Source: Differential metabolism of 4-n- and 4-tert-octylphenols in perfused rat liver (PMID 18625249).
  4-Octylphenol + UDPglucuronate => UDP + 4-n-Octylphenol glucuronide; tissue liver; pH 7.4, 37 °C; Vmax 4.517e-08 ± 1.733e-08 mol s^-1 g^-1, Km(4-Octylphenol) 2.5e-05 M
Rattus norvegicus: glucuronosyltransferase (EC 2.4.1.17).
  4-Octylphenol + UDPglucuronate => UDP + 4-n-Octylphenol glucuronide; pH 7.4, 37 °C; Km(4-Octylphenol) 0.001241 M, Vmax 6.883e-08 ± 1.517e-08 mol s^-1 g^-1
  4-Octylphenol + UDPglucuronate => UDP + 4-n-Octylphenol glucuronide; pH 7.4, 37 °C; Vmax 8.333e-10 ± 1.667e-10 mol s^-1 g^-1, Km(4-Octylphenol) 5.7e-05 M
Rattus norvegicus: glucuronosyltransferase (EC 2.4.1.17), Ugt2b1 (P09875). Source: Differential metabolism of 4-n- and 4-tert-octylphenols in perfused rat liver (PMID 18625249).
  UDPglucuronate + 4-Octylphenol => UDP + 4-n-Octylphenol glucuronide; tissue liver; pH 7.4, 37 °C; Vmax 5.35e-08 ± 2.033e-08 mol s^-1 g^-1, Km(4-Octylphenol) 7.9e-05 M
  UDPglucuronate + 4-Octylphenol => UDP + 4-n-Octylphenol glucuronide; tissue kidney; pH 7.4, 37 °C; Vmax 2e-09 ± 3.333e-10 mol s^-1 g^-1, Km(4-Octylphenol) 0.000306 M
  4-Octylphenol + UDPglucuronate => 4-n-Octylphenol glucuronide + UDP; tissue liver; recombinant; pH 7.4, 37 °C; Km(4-Octylphenol) 0.000241 M, Vmax 1.413e-07 mol s^-1 g^-1